RHEA:85903: 5-pyridoxate + NADH + O2 = 2-(acetamidomethylene)-3-(hydroxymethyl)succinate + NAD(+)

Participants:
- 5-pyridoxate: CHEBI:30960; formula C8H8NO4, charge -1; SMILES Cc1ncc(C(=O)[O-])c(CO)c1O
- NADH [NADH(2−)]: CHEBI:57945; formula C21H27N7O14P2, charge -2; SMILES NC(=O)C1=CN([C@@H]2O[C@H](COP(=O)([O-])OP(=O)([O-])OC[C@H]3O[C@@H](n4cnc5c(N)ncnc54)[C@H](O)[C@@H]3O)[C@@H](O)[C@H]2O)C=CC1
- O2 [dioxygen]: CHEBI:15379; formula O2, charge 0; SMILES O=O
- 2-(acetamidomethylene)-3-(hydroxymethyl)succinate [3-(acetamidomethylene)-2-(hydroxymethyl)succinate(2−)]: CHEBI:19418; formula C8H9NO6, charge -2; SMILES CC(=O)NC=C(C(=O)[O-])C(CO)C(=O)[O-]
- NAD(+) [NAD(1−)]: CHEBI:57540; formula C21H26N7O14P2, charge -1; SMILES NC(=O)c1ccc[n+]([C@@H]2O[C@H](COP(=O)([O-])OP(=O)([O-])OC[C@H]3O[C@@H](n4cnc5c(N)ncnc54)[C@H](O)[C@@H]3O)[C@@H](O)[C@H]2O)c1
Reaction SMILES (left to right): CC1=NC=C(C(=O)[O-])C(CO)=C1O.NC(=O)C1=CN([C@@H]2O[C@H](COP(=O)([O-])OP(=O)([O-])OC[C@H]3O[C@@H](N4C=NC5=C4N=CN=C5N)[C@H](O)[C@@H]3O)[C@@H](O)[C@H]2O)C=CC1.O=O>>CC(=O)NC=C(C(=O)[O-])C(CO)C(=O)[O-].NC(=O)C1=CC=C[N+]([C@@H]2O[C@H](COP(=O)([O-])OP(=O)([O-])OC[C@H]3O[C@@H](N4C=NC5=C4N=CN=C5N)[C@H](O)[C@@H]3O)[C@@H](O)[C@H]2O)=C1
Status: approved, chemically balanced.

Enzymes curated in Swiss-Prot (1 proteins, 1 organisms):
- Mesorhizobium japonicum (strain LMG 29417 / CECT 9101 / MAFF 303099) (Mesorhizobium loti (strain MAFF 303099)): mlr6788, 3-hydroxy-2-methylpyridine-5-carboxylate monooxygenase (Q988D3; physiological direction right-to-left; curator inference; PMID:27568368)

Literature: PMID:7217080
